Relations of Homo sapiens 11-cis-retinal in Recon X, through Pathway Commons
The pairs below are inferred automatically from reactions and complexes. Any citations are for those, not for the pair itself.

11-cis-retinal is produced from 11-cis-retinol [PMID 1503811, 7836368, 10369264, 12226107, 12367507, 12372410 and 5 more]; retinal [PMID 1503811].
11-cis-retinal is used to produce 11-cis-retinol [PMID 1503811, 7836368, 12226107, 12372410, 15258582, 15322982]; retinal [PMID 1503811].